Automatic matches of the figure's words to Homo sapiens gene names (unchecked): MAPK9, MAPK8, IL3, CCL7, IL1B, MAPK1, MAPK3, TGFB2, TGFB1, IL1A, MAPK10, TGFB3, TBCE

Caption: ① Alcohol-stimulated KCs express CCL7 to facilitate HSCs phenotypic transform, consequently, CRC liver metastases rate increases. ② Intratumor overexpression of CCL7 can enhance vascular permeability by recruiting TAMs to promote RCC brain metastasis. ③ The level of CCL7 is increased after being stimulated by IL-1α and IL-1β in CAFs. Excessive CCL7 promotes EMT progression via the TGF-β pathway, resulting in increased tumor invasion and metastasis and CCL7 also promotes tumor proliferation. ④ CCL7 derived from tumor cells binds to CCR3, and then participates in the EMT process and promotes tumor metastasis via ERK/JNK signal pathway. ⑤ Interacting with its receptors, CCL7 secreted by CAAs can instruct the tumor cells along the concentration gradient of CCL7 dissemination. ⑥ TAMs-secreted CCL7 promotes the recruitment of basophils into TDLNs, which facilitates tumor metastasis.
Paper: Crucial biological functions of CCL7 in cancer. Yangyang Liu, et al. PeerJ. 2018;6:e4928. PMC6004300, F2
Pathway figure: Crucial biological functions of CCL7 in cancer
